N1b-N1d:*+*-C1a+C1a:C1a+C1b-C1a+C1b
KEGG reaction class RC03040 (atom-type changes at the reaction centre, the different atoms and the matched atoms)

Substrate-product pairs:
  Sarcosine / Betaine
  Protein N6-methyl-L-lysine / Protein N6,N6,N6-trimethyl-L-lysine

Reactions:
  2 S-Adenosyl-L-methionine + Sarcosine <=> 2 S-Adenosyl-L-homocysteine + Betaine (R10061)
  Protein N6,N6,N6-trimethyl-L-lysine + 2 2-Oxoglutarate + 2 Oxygen <=> Protein N6-methyl-L-lysine + 2 Succinate + 2 Formaldehyde + 2 CO2 (R12459)

Pathways:
  Glycine, serine and threonine metabolism (rn00260)
  Metabolic pathways (rn01100)

Orthologs:
  sarcosine/dimethylglycine N-methyltransferase [EC:2.1.1.157] (K18897)
  glycine/sarcosine/dimethylglycine N-methyltransferase [EC:2.1.1.156 2.1.1.157] (K24071)
